Role and regulatory mechanism of Norrin
Norrin in cancer: from a promising prognostic biomarker to a novel therapeutic target. Jiaqing Zhang, et al. Front Oncol. 2025 Nov 21;15(NA). PMC12678092, F4

The role and regulatory mechanism of Norrin. Norrin regulates various characteristics of tumors through multiple pathways. This figure illustrates the regulatory mechanisms that have been studied relatively clearly, against the background of the tumor microenvironment, but it lacks the depiction of some mechanisms that have not been reported. This figure was created using BioGDP.com (33)

Possible Homo sapiens genes, matched automatically to the figure's text: FZD4, CTNNB1, LGR4, TERT, MTOR
